Organism: Homo sapiens

Receptors in cell-cell communication lists:
1. GPR35 (G protein-coupled receptor 35): listed by MEBOCOST; metabolite receptor; PMID 22523636, 23123095, 30141532, 29414686, 16754668

Ligand: Kynurenic acid